C1a-C2a:*-*:C2b-C2b; C2y-C1y:*-*:C1y+C2b+C2x-C1y+C2b+C2x
KEGG reaction class RC01605 (atom-type changes at the reaction centre, the different atoms and the matched atoms)

## Substrate-product pairs
* 4,21-Dehydrogeissoschizine / 4,21-Dehydrocorynantheine aldehyde

## Reactions
* 4,21-Dehydrocorynantheine aldehyde <=> 4,21-Dehydrogeissoschizine (R05824)

## Pathways
* Indole alkaloid biosynthesis (rn00901)
* Biosynthesis of secondary metabolites (rn01110)
